A compound

[Properties]
- Formula: C6HCl4NO2
- Exact mass: 258.8761
- Mol weight: 260.88

[Classification]
- Pesticides > Pesticides > Fungicides > Organochlorine fungicides

This compound is Tecnazene.
KEGG compound C18897
Also called: 2,3,5,6-Tetrachloro-1-nitrobenzene

[Cross-references]
- CAS: 117-18-0
- PubChem: 124489569
- ChEBI: 82044
